EC 4.2.1.41, 5-dehydro-4-deoxyglucarate dehydratase (SABIO-RK enzyme)
Other names: 5-dehydro-4-deoxy-D-glucarate hydro-lyase (decarboxylating; 2,5-dioxopentanoate-forming); 5-keto-4-deoxy-glucarate dehydratase; 5-keto-4-deoxy-glucarate dehydratase; deoxyketoglucarate dehydratase; D-4-deoxy-5-ketoglucarate hydro-lyase; 5-dehydro-4-deoxy-D-glucarate hydro-lyase (decarboxylating)
Class: Lyases > Carbon-oxygen lyases > Hydro-lyases

Reactions measured:
- 5-Dehydro-4-deoxy-D-glucarate <-> H2O + CO2 + 2,5-Dioxopentanoate